nalmefene
Homo sapiens, Comparative Toxicogenomics Database, MeSH C038981

Interactions in context:
- nalmefene binds to and results in decreased activity of OPRK1 protein (PMID 9862779)
- nalmefene binds to and results in decreased activity of OPRM1 protein (PMID 9862779)
- [nalmefene binds to and results in decreased activity of OPRM1 protein] which results in increased expression of Cyclic AMP (PMID 11413242)
- nalmefene inhibits the reaction [dynorphin (1-13) results in increased expression of PRL protein] (PMID 9862779)

Effects on cell and tissue processes:
- nalmefene results in increased regulation of blood pressure, in Blood Vessels (PMID 11698998)
